MetaCyc pathway class: Taurine Degradation

ModelSEED biochemistry holds 6 reactions in this class.

Broader classes: Nitrogen Compound Metabolism; Sulfur Compound Metabolism; Inorganic Nutrient Metabolism; Degradation/Utilization/Assimilation

Pathways whose reactions all fall in this class (5):
- sulfoacetaldehyde degradation I (2 reactions)
- taurine degradation I (1 reactions)
- taurine degradation II (1 reactions)
- taurine degradation III (1 reactions)
- taurine degradation IV (1 reactions)